Pathway figure: Biosynthetic pathways for GDP-fucose
Paper: Glycoproteomic probes for fluorescent imaging of fucosylated glycans in vivo. Masaaki Sawa, et al. Proc Natl Acad Sci U S A. 2006 Aug 15;103(33):12371-12376. PMC1567886, F2

Caption: Biosynthetic pathways for GDP-fucose. The de novo pathway transforms GDP-mannose into GDP-fucose via two enzymes, GDP-mannose 4,6-dehydratase (GMD) and GDP-keto-6-deoxymannose 3,5-epimerase/4-reductase (FX protein). The salvage pathway utilizes free fucose in the cytosol to create GDP-fucose by the action of fucose kinase and GDP-fucose pyrophosphorylase. The resulting GDP-fucose is used by fucosyltransferases (FucTs) in the Golgi apparatus to catalyze transfer onto glycoconjugates.
